RHEA:77883: ribulose-1,5-bisphosphate 5-phosphatase

Enzyme classification: EC 3.1.3.109, ribulose-1,5-bisphosphate 5-phosphatase
Equation: D-ribulose 1,5-bisphosphate + H2O = D-ribulose 1-phosphate + phosphate
Participants:
- D-ribulose 1,5-bisphosphate [D-ribulose 1,5-bisphosphate(4−)]: CHEBI:57870; formula C5H8O11P2, charge -4; SMILES O=C(COP(=O)([O-])[O-])[C@H](O)[C@H](O)COP(=O)([O-])[O-]
- H2O [water]: CHEBI:15377; formula H2O, charge 0; SMILES O
- D-ribulose 1-phosphate [D-ribulose 1-phosphate(2−)]: CHEBI:71680; formula C5H9O8P, charge -2; SMILES O=C(COP(=O)([O-])[O-])[C@H](O)[C@H](O)CO
- phosphate [hydrogenphosphate]: CHEBI:43474; formula HO4P, charge -2; SMILES O=P([O-])([O-])O
Reaction SMILES (left to right): O=C(COP(=O)([O-])[O-])[C@H](O)[C@H](O)COP(=O)([O-])[O-].[H]O[H]>>O=C(COP(=O)([O-])[O-])[C@H](O)[C@H](O)CO.O=P([O-])([O-])O
Status: approved, chemically balanced.
Cross-references: MetaCyc RXN-23776; KEGG R13090

Enzymes curated in Swiss-Prot (1 proteins, 1 organisms):
- Halopiger xanaduensis (strain DSM 18323 / JCM 14033 / SH-6): Halxa_2271, Ribulose-1,5-bisphosphate 5-phosphatase (F8D9F4; physiological direction left-to-right; experimental; PMID:36434094)

Literature: PMID:36434094
